Drug: Dextran 75 (USAN)
KEGG drug D06541
Also called: Gentran 75 (TN)

Properties:
* Formula: (C12H20O10)n

Efficacy:
* Plasma volume extender

Interactions:
* DDI search

Classification:
* Anatomical Therapeutic Chemical (ATC) classification > B BLOOD AND BLOOD FORMING ORGANS > B05 BLOOD SUBSTITUTES AND PERFUSION SOLUTIONS > B05A BLOOD AND RELATED PRODUCTS > B05AA Blood substitutes and plasma protein fractions > B05AA05 Dextran

Comment:
* Average molecular weight is 75,000 range.
* Same as: C00372
* ATC code: B05AA05
* Chemical structure group: DG00180
* Product (DG00180): D02141<US> D03343<JP> D06539<US>

Cross-references:
* CAS: 9004-54-0
* PubChem: 47208197
* ChEBI: 52071
* NIKKAJI: J946F
